CLIC1
Organism: Homo sapiens

Complexes listed under this subunit:
- CLIC1 x2 [PDB; PDB:3uvh, PDB:1k0m, PDB:4iqa, PDB:4jzq, PDB:1rk4, PDB:1k0o, PDB:1k0n, PDB:3tgz]